A compound

Properties:
  Formula: C8H11N
  Exact mass: 121.0891
  Mol weight: 121.1796

The compound described above: N-Ethylaniline
KEGG compound C14455
Also called: N-Ethylbenzenamine

Cross-references:
  CAS: 103-69-5
  PubChem: 17395455
  ChEBI: 34870
  NIKKAJI: J3.603J
